cGAS‐STING pathway activation and its role in antitumor immunity
Emerging cGAS‐STING Agonist‐Based Nanotherapeutics: Mechanistic Insights and Applications in Cancer Combination Therapy. Zhaomeng Wang, et al. Adv Sci (Weinh). 2025 Sep;12(36). PMC12463035, F1

cGAS‐STING pathway activation and its role in antitumor immunity. cGAS senses cytoplasmic DNA and catalyzes the synthesis of cGAMP, which activates STING and triggers the TBK1‐IRF3 signaling cascade and the production of IFN‐I in tumor cells. IFN‐I activates DCs, which capture and present tumor‐associated antigens (TAAs) from tumor cells, ultimately stimulating TAA‐specific CTLs. Additionally, DNA fragments from dying tumor cells can activate cGAS in DCs, further enhancing IFN‐I production and amplifying the immune response
